DHX29 (Homo sapiens): relations recorded in Comparative Toxicogenomics Database
Gene-to-gene relations here were derived automatically, often by joining two papers through a shared chemical. They need not mean that one gene acts on the other.

DHX29 is affected by 2,2',4,4'-Tetrabromodiphenyl ether [PMID 31675489]; CGP 52608 [PMID 28238834]; FR900359 [PMID 37730182]; Lactic Acid [PMID 30851411]; aflatoxin B1 [PMID 27153756]; ammonium hexachloroplatinate [PMID 19527780]; benzo[a]pyrene diol epoxide I [PMID 26238291]; bisphenol A [PMID 25047013, 30816183, 31601247]; caffeine [PMID 35688186]; dicrotophos [PMID 28302478]; doxorubicin [PMID 29803840]; fulvestrant [PMID 31601247]; hexadecanoic acid [PMID 28073184]; hexamethylene diisocyanate [PMID 19527780]; ivermectin [PMID 32959892]; lead diacetate [PMID 22839698]; perfluorooctane-1-sulfonic acid [PMID 27153767]; quercetin [PMID 21632981]; ribonucleotide; sodium arsenite [PMID 22714537, 30528433]; sunitinib [PMID 31533062]; testosterone enanthate [PMID 17440010]; trimellitic anhydride [PMID 19527780]; zinc protoporphyrin [PMID 22839698].
DHX29 is in a complex with RORA.